N(7)-methylguanine-tRNA biosynthesis in Salmonella arizonae (strain ATCC BAA-731 / CDC346-86 / RSK2980)

Class: tRNA modification

Member: tRNA (guanine-N(7)-)-methyltransferase, gene trmB (SARI_04537), UniProt A9MQR6, EC 2.1.1.33
  guanosine(46) in tRNA + S-adenosyl-L-methionine = N(7)-methylguanosine(46) in tRNA + S-adenosyl-L-homocysteine [RHEA:42708]
  Evidence for the pathway: by sequence model
